SynGO synapse annotation of Rpl21
GO-CAM causal activity model. Organism: Mus musculus.
Rationale: Suppl. Table S1 row 3377. Experimental description: "In-depth protein profiling of the postsynaptic density from mouse hippocampus using data-independent acquisition proteomics."
Gene products: Rpl21

Annotated activities:
1. activity of Rpl21 [cell fractionation, mass spectrometry: PMID 25211037]
   occurs in: synapse (part of hippocampal formation) [PMID 25211037]